Glycerolipid synthesis in Pseudomonas aeruginosa UCBPP-PA14
Subsystem of Pseudomonas aeruginosa PA14 (BioModels MODEL2205090001), a genome-scale metabolic model of Pseudomonas aeruginosa UCBPP-PA14. It holds 10 reactions and 3 genes.
The model assigns no subsystems; reactions are grouped by the KEGG pathway of their KEGG reaction, so a group may be only a fragment of its pathway.

reaction | equation | compartment | EC | gene rule | PMID
rPY00166 | S-Adenosyl-L-methionine + pe160161 => pe170cyc + H+ | cytosol | 4.1.1.50 | - | -
rPY00171 | S-Adenosyl-L-methionine + pe180181 => pe190cyc + H+ | cytosol | 4.1.1.50 | - | -
rPY00172 | Glycerol 3-phosphate + CDP-pa160161 => pgp160161 + H+ + CMP | cytosol | 2.7.8.5 | PA14_31700 or PA14_30670 | -
rPY00173 | H2O + pgp160161 => pg160161 + Phosphate | cytosol | 3.1.3.27 | PA14_11470 | -
rPY00174 | S-Adenosyl-L-methionine + pg160161 => pg170cyc + H+ | cytosol | 4.1.1.50 | - | -
rPY00175 | Glycerol 3-phosphate + CDP-pa180181 => pgp180181 + H+ + CMP | cytosol | 2.7.8.5 | PA14_31700 or PA14_30670 | -
rPY00176 | H2O + pgp180181 => pg180181 + Phosphate | cytosol | 3.1.3.27 | PA14_11470 | -
rPY00177 | S-Adenosyl-L-methionine + pg180181 => pg190cyc + H+ | cytosol | 4.1.1.50 | - | -
rPY00180 | S-Adenosyl-L-methionine + 2 clpn160161 => clpn170cyc + 2 H+ | cytosol | 4.1.1.50 | - | -
rPY00182 | S-Adenosyl-L-methionine + 2 clpn180181 => clpn190cyc + 2 H+ | cytosol | 4.1.1.50 | - | -